Relations of Homo sapiens EIF4EBP1 in PhosphoSitePlus, through Pathway Commons

EIF4EBP1 has its phosphorylation controlled by ATM [PMID 10608806, 17287340, 18220336, 18669648, 19276368, 21712546 and 2 more]; CDK1 [PMID 10942774, 11410517, 11553333, 11691836, 11799119, 12271141 and 67 more]; CDK13 [PMID 9465032, 10364159, 10942774, 11410517, 11553333, 11691836 and 195 more]; CSNK1E [PMID 18220336, 18669648, 19276368, 19362540, 19413330, 19690332 and 12 more]; CSNK2A1 [PMID 12588975, 17525332, 18212344, 21406692, 21712546, 22424773 and 7 more]; DYRK2 [PMID 10942774, 11553333, 11691836, 11799119, 12138083, 12149254 and 100 more]; GSK3B [PMID 9465032, 10364159, 10942774, 11410517, 11553333, 11691836 and 200 more]; MAP3K8 [PMID 10942774, 11410517, 11553333, 11691836, 11799119, 12271141 and 65 more]; MAPK1 [PMID 9465032, 10364159, 10942774, 11410517, 11553333, 11691836 and 200 more]; MAPK3 [PMID 10942774, 11553333, 11691836, 11799119, 12138083, 12149254 and 99 more]; MTOR [PMID 9204908, 9465032, 10364159, 10872469, 10942774, 11297505 and 218 more].
EIF4EBP1 has its state changed by MTOR [PMID 9204908, 9465032, 10364159, 10872469, 10942774, 11297505 and 218 more].